resolvin D biosynthesis

Organisms with evidence: Homo sapiens
Source: MetaCyc
The source copy stores no step order; order and directions below are inferred from shared metabolites.

Identifier: PWY66-397
Pathway class: Specialized Pro-resolving Mediators Biosynthesis
Expected taxonomic range: Mammalia

Steps:
1. a [glycerolipid]-(4Z,7Z,10Z,13Z,16Z,19Z)-docosahexaenoate + H2O => (4Z,7Z,10Z,13Z,16Z,19Z)-docosahexaenoate + a glycerolipid + H+ (EC 3.1.1.4; RXN-16138)
   no enzyme is linked to this step in the database
2. (4Z,7Z,10Z,13Z,16Z,19Z)-docosahexaenoate + oxygen => 17S-hydroperoxydocosahexaenoate (EC 1.13.11.33; RXN66-510)
   enzyme: 17S-H(p)DHA synthase [Homo sapiens], encoded by ALOX15 (P16050); located in plasma membrane (sensu Animalia)
3. 17S-hydroperoxydocosahexaenoate + 2 glutathione => (17S)-hydroxydocosahexaenoate + glutathione disulfide + H2O (EC 1.11.1.12; RXN-16206)
   enzyme: phospholipid-hydroperoxide glutathione peroxidase GPX4, gene not recorded
4. (17S)-hydroxydocosahexaenoate + oxygen => (7S,17S)-17-hydroxy-7-hydroperoxydocosahexaenoate (EC 1.13.11.34; RXN66-511)
   enzyme: (17S)-hydroxydocosahexaenoate 7-lipoxygenase [Homo sapiens], encoded by ALOX5 (P09917)
5. (7S,17S)-17-hydroxy-7-hydroperoxydocosahexaenoate => 7,8-epoxy-17S-hydroxy-docosahexaenoate + H2O (EC 1.13.11.34; RXN66-514)
   enzyme: (17S)-hydroxydocosahexaenoate 7-lipoxygenase [Homo sapiens], encoded by ALOX5 (P09917)
6. 7,8-epoxy-17S-hydroxy-docosahexaenoate + H2O => resolvin D2 (EC 3.3.2.-; RXN66-516)
   no enzyme is linked to this step in the database
7. 7,8-epoxy-17S-hydroxy-docosahexaenoate + H2O => resolvin D1 (EC 3.3.2.-; RXN66-515)
   no enzyme is linked to this step in the database
   follows step 5
8. (17S)-hydroxydocosahexaenoate + oxygen => (4S,17S)-17-hydroxy-4-hydroperoxydocosahexaenoate (EC 1.13.11.34; RXN66-512)
   enzyme: (17S)-hydroxydocosahexaenoate 4-lipoxygenase [Homo sapiens], encoded by ALOX5 (P09917)
   follows step 3
9. (4S,17S)-17-hydroxy-4-hydroperoxydocosahexaenoate => 4(5)-epoxy-17S-hydroxy-docosahexaenoate + H2O (EC 1.13.11.34; RXN66-513)
   enzyme: (17S)-hydroxydocosahexaenoate 4-lipoxygenase [Homo sapiens], encoded by ALOX5 (P09917)
10. 4(5)-epoxy-17S-hydroxy-docosahexaenoate + H2O => resolvin D4 (EC 3.3.2.-; RXN66-519)
   no enzyme is linked to this step in the database
11. 4(5)-epoxy-17S-hydroxy-docosahexaenoate + H2O => resolvin D3 (EC 3.3.2.-; RXN66-518)
   no enzyme is linked to this step in the database
   follows step 9

Genes (2): ALOX15, ALOX5
